One subsystem of Sco-GEM, a genome-scale metabolic model of Streptomyces coelicolor A3(2): 2 reactions and 2 genes.
The model file names no subsystems; reactions are grouped by the subsystem or pathway that their identifiers have in BiGG, VMH, KEGG or MetaCyc, so a group may be only a fragment of its pathway.

1. decaprenylphospho-beta-D-ribofuranose 2-dehydrogenase, EC 1.1.98.3
   FAD + H+ + trans,octacis-decaprenylphospho-beta-D-ribofuranose => trans,octacis-decaprenylphospho-beta-D-erythro-pentofuranosid-2-ulose + FADH2  (cytoplasm)
   Genes: G_SCO4842 [SCO4842]
   Rhea 33899; MetaNetX MNXR113487

2. decaprenyl-phosphoryl-2-keto-beta-D-erythro-pentofuranose reductase;decaprenylphospho-beta-D-erythro-pentofuranosid-2-ulose 2-reductase, EC 1.1.1.333
   trans,octacis-decaprenylphospho-beta-D-erythro-pentofuranosid-2-ulose + H+ + NADH => trans,octacis-decaprenylphospho-beta-D-arabinofuranose + NAD+  (cytoplasm)
   Genes: G_SCO4841 [SCO4841]
   Rhea 33895; MetaNetX MNXR113488

Subsystem: mycolyl-arabinogalactan-peptidoglycan complex biosynthesis